ECO-02301 biosynthetic gene cluster from Streptomyces aizunensis (MIBiG BGC0001581)

Organism: Streptomyces aizunensis (NCBI taxon 255848)
Biosynthetic class: PKS
Locus: AY899213.1
Annotation: completeness unknown, quality questionable, entry retired (Low quality entry).

Compounds
- ECO-02301: C70H109N2O20+, 1297.7568 Da; SMILES CC1C(C(C(C(O1)OC(C/C=C/C=C/C=C/C=C/C=C/C(C(C)C(C(C)/C=C/CC/C=C/C=C/C=C/C=C/C(=O)NC2=C(CCC2=O)O)O)O)C(C)C(=O)CC(CC(CC(/C=C/CC(CC(CC(CC(/C=C/CC(CC(CCC[NH3+])O)O)O)O)O)O)O)O)O)O)O)O

References: PMID 15844935